MNXR131311: carboxylesterase

Reaction: 3'-L-Valyl-floxuridine + H2O = L-valine + floxuridine
Not balanced or not checked.
Compounds:
- 3'-L-Valyl-floxuridine (MNXM166062; sabiorkM:27711)
- H2O (WATER; mnx:WATER), H2O, charge 0, SMILES [H]O[H]
- L-valine (MNXM199; chebi:57762), C5H11NO2, charge 0, SMILES CC(C)[C@H]([NH3+])C(=O)[O-]
- floxuridine (MNXM6122; chebi:60761), C9H11FN2O5, charge 0, SMILES O=C1NC(=O)N([C@H]2C[C@H](O)[C@@H](CO)O2)C=C1F
EC numbers: 3.1.1.1 (carboxylesterase); 3.1.1.43 (alpha-amino-acid esterase)

The same reaction in each source database:
- SABIO-RK 12421: H2O + 3'-L-Valyl-floxuridine = L-Valine + 5-Fluorodeoxyuridine
